Organism: Homo sapiens
Category: Drug Action

Compounds and other labels in the diagram
Nitroglycerin

Pathway: Nitroglycerin Drug Metabolism Action Pathway (PW144839)